MNXR171948: reaction in the MetaNetX namespace

Reaction: (15Z)-tetracosenoate (MNXM1108399) + taurine (MNXM282) = N-(15Z-tetracosenoyl)-taurine (MNXM748334) + H2O (WATER)
Mass and charge balanced.
Compounds:
- (15Z)-tetracosenoate (MNXM1108399; chebi:32392), C24H45O2, charge -1, SMILES CCCCCCCC/C=C\CCCCCCCCCCCCCC(=O)[O-]
- taurine (MNXM282; chebi:507393), C2H7NO3S, charge 0, SMILES [NH3+]CCS(=O)(=O)[O-]
- N-(15Z-tetracosenoyl)-taurine (MNXM748334; chebi:146198), C26H50NO4S, charge -1, SMILES CCCCCCCC/C=C\CCCCCCCCCCCCCC(=O)NCCS(=O)(=O)[O-]
- H2O (WATER; mnx:WATER), H2O, charge 0, SMILES [H]O[H]

The same reaction in each source database:
- Rhea 63160: N-(15Z-tetracosenoyl)-taurine + H2O = (15Z)-tetracosenoate + taurine
